Decrease, Reproduction leads to Decreased, Population trajectory
Key event relationship 2556, AOP-Wiki
Upstream event: Decrease, Reproduction
Downstream event: Decreased, Population trajectory

Part of:
- Deposition of ionising energy leads to population decline via pollen abnormal (AOP 435)